EC 4.2.99.18: DNA-(apurinic or apyrimidinic site) lyase (BRENDA) (part 13 of 21)
Reaction: the C-O-P bond 3' to the apurinic or apyrimidinic site in DNA is broken by a beta-elimination reaction, leaving a 3'-terminal unsaturated sugar and a product with a terminal 5'-phosphate

Function:
- a set of AP DNA duplexes containing AP sites in both strands in different mutual orientation (BS-AP DNAs) is used for search in the extracts of human cells proteins specifically recognizing clustered AP sites; Homo sapiens [Ilina 2018]
- association of APE1 with undamaged DNA reduces effective concentration of the enzyme and subsequently decreases APE1-catalyzed cleavage rates on long DNA substrates. APE1 oligomers on DNA induce helix distortions thereby enhancing molecular recognition of DNA lesions by DNA glycosylases via a conformational proofreading/selection mechanism. Thus, APE1-mediated structural deformations of the DNA helix stabilize the enzyme-substrate complex and promote dissociation of human DNA glycosylases from the AP site with a subsequent increase in their turnover rate. APE1 shows DNA length dependence with preferential repair of short DNA duplexes. Electron microscopic analysis of DNA complexes with the APE1 protein; Homo sapiens [Kladova 2018]
- endonuclease III uses a multistep mechanism of damage recognition, which likely involves Gln41 and Leu81 as lesion sensors. The principal amino acids involved in the catalysis are Lys120 and Asp138. The former is the nucleophile that attacks the C1' atom of deoxyribose, resulting in the cleavage of the N-glycosydic bond and subsequent formation of a Schiff base covalent intermediate. The following beta-elimination reaction leads to the departure of the 3'-phosphate. The subsequent Schiff base hydrolysis releases the enzyme and leads to formation of a single-strand break in DNA duplex with an alpha/beta-unsaturated aldehyde at the 3'-end and a phosphate at the 5'-end; Escherichia coli [Kuznetsov 2015]
- enzyme HpXth homology modeling; Helicobacter pylori [Turgimbayeva 2018]
- enzyme residues E57 and D251 are critical for catalysis, molecular modelling and mutational analysis. Determinants of abasic-site recognition, overview. Determinants of abasic-site recognition: the first three determinants, i.e. the base opposite the abasic site, the abasic ribose ring itself, and local distortions in the AP-site, do not play a role in MtbXthA, and in fact the enzyme exhibits robust endonucleolytic activity against single-stranded AP DNA also. Regarding the fourth determinant, conserved residues located near the active site, it is known that the catalytic-site of AP endonucleases is surrounded by conserved aromatic residues and intriguingly, the exact residues that are directly involved in abasic site recognition vary with the individual proteins. Y237, supported by Y137, mediates the formation of the MtbXthA-AP-DNA complex and AP-site incision. MtbXthA binds with high affinity to abasic sites in DNA e.g. to a 5'-FAM labelled duplex DNA substrate N1 that has an abasic site analogue, tetrahydrofuran (THF), incorporated into it. Homology modeling of MtbXthA using the structure of the Neisseria meningitidis protein (PDB ID 2JC4) as a template; Mycobacterium tuberculosis [Khanam 2015]
- molecular dynamics simulations elucidates the structural features of complexes of the enzyme with DHU-containing DNAs. Enzyme three-dimensional structure homology modeling using the structure of Endo IV (PDB ID 1QTW) as template; Saccharomyces cerevisiae [Dyakonova 2018]
- molecular dynamics simulations of Ape1 complexed to its substrate DNA performed for models containing 1 or 2 Mg21-ions as cofactor located at different positions show a complex with 1 metal ion bound on the leaving group site of the scissile phosphate to be the most likely reaction-competent conformation. Active-site residue His309 is found to be protonated based on pKa calculations and the higher conformational stability of the Ape1-DNA substrate complex compared to scenarios with neutral His309. Simulations of the D210N mutant further support the prevalence of protonated His309 and strongly suggest Asp210 as the general base for proton acceptance by a nucleophilic water molecule. Enzyme modelling based on the crystal structure of the phosphorothioate substrate complex with Mn2+ as metal cofactor (PDB ID 5DG0). Residue His309 is essential for substrate binding and the phosphate hydrolysis step. In terms of substrate binding, Tyr171 has the possibility to form a hydrogen bond with the non-bridging oxygen atom of the AP-site; Homo sapiens [Batebi 2018]
- residue His83 properly coordinates the active site Zn2+ ion playing a crucial role in catalytic incision stage. Substrate binding structure analysis using DNA duplex crystal structure (PDB ID 2NQJ) for molecular dynamics simulations; Saccharomyces cerevisiae [Dyakonova 2015]
- stopped-flow fluorescence techniques are used to conduct a comparative kinetic analysis of the conformational transitions in human apurinic/apyrimidinic endonuclease 1 (APE1) and in DNA containing an abasic site in the course of their interaction. Analysis of enzyme-substrate complexes with bound Mg2+; Homo sapiens [Miroshnikova 2016]
- substrate specificity and substrate binding, molecular dynamics simulations. Molecular modelling of the APE1 complex with 13 ntDNA duplexes containing 1,N6-ethenoadenosine, alpha-adenosine, 5,6-dihydrouridine or F-site. Model structures of APE1-DNA complexes show that the pocket of the active site is formed by amino acid residues Asn174, Asn212, Asn229, Ala230, Phe266 and Trp280; Homo sapiens [Kuznetsova 2018b]
- the N-terminal domain (about 6 kDa, 60 amino acids) is responsible for the redox function of APE1, which is independent of the repair functions of this enzyme, and it contains the nuclear export signal. The second human AP endonuclease (APE2) also belongs to the ExoIII family, but the level of its endonuclease activity is significantly lower than of APE1. Amino acids such as Asp219, Asp90, and Asp308 are functionally important, D219 in APE1 plays a key function in repair. Tyr171 does not interact directly with the AP site, but participates in the catalysis of the APE1 endonuclease reaction in the form of a phenolate ion, i.e. it attacks phosphate at the 5'-side of the AP site; Homo sapiens [Dyrkheeva 2016]
- evolution (AP endonucleases have been classified into XthA and Nfo families based on sequence homology and structural conservation studies involving Escherichia coli exonuclease III (ExoIII) or endonuclease IV (EndoIV) respectively. The catalytic site in AP endonucleases is highly conserved from bacteria to humans and consists of residues involved in the binding of metal ions); Mycobacterium tuberculosis [Khanam 2015]
- evolution (basic human AP endonuclease is a multifunctional protein. AP endonucleases fall into two families depending on the similarity of their amino acid sequence with exonuclease III (ExoIII or Xth) or endonuclease IV (EndoIV or Nfo) from Escherichia coli. APE1 belongs to the large nuclease family related to ExoIII from Escherichia coli. Enzymes of the ExoIII family including APE1 exhibit several enzymatic activities manifested more or less effectively: AP endonuclease, 3'-phosphodiesterase, 3'-phosphatase, and 3'-5'-exonuclease); Homo sapiens [Dyrkheeva 2016]
- evolution (endonuclease III belongs to the DNA glycosylases of the helix-hairpin-helix-GPD structural superfamily); Escherichia coli [Kuznetsov 2015]
- malfunction (APE1 knockdown abrogates neuroprotection against cerebral ischemia); Rattus norvegicus [Stetler 2010]
- malfunction (APE1 lacking the first 34 amino acids at the Nterminus, unlike wild-type enzyme, is unable to form cross-links with BS-AP DNAs that testifies to the involvement of disordered N-terminal extension, which is enriched in lysine residues, in the interaction with AP sites.); Homo sapiens [Ilina 2018]
- malfunction (disruption of the disulfide bond connecting beta8 and beta9 sheets only has a slight effect on the AP endonuclease activity); Sulfolobus islandicus [Yan 2017]
- malfunction (inactivation of the APE1 gene causes early embryonic lethality in mice); Mus musculus [Dyrkheeva 2016]
- malfunction (knockdown of ZAP1 levels does not alter base excision repair in early embryogenesis); Danio rerio [Fortier 2009]
- malfunction (knocking down Ape1/Ref-1 expression enhances estrogen responsiveness of the progesterone receptor and pS2 genes but does not alter the expression of the constitutively active 36B4 gene); Homo sapiens [Curtis 2009]
- malfunction (mutation of active site residue D144 in HpXth predicted to be essential for catalysis results in a complete loss of enzyme activities); Helicobacter pylori [Turgimbayeva 2018]
- malfunction (protein acetylation is an important protein modification in living cells and has an impact on pathological conditions. A profound deregulation of APE1/Ref-1 acetylation (on Lys35) status in triple negative breast cancer is revealed); Homo sapiens [Laev 2017]
- malfunction (short hairpin RNA-mediated stable suppression of APE-1 results in increased apoptosis in gastric epithelial cells after Helicobacter pylori infection); Homo sapiens [Chattopadhyay 2010]
- malfunction (siRNA knockdown of endogenous APE1 impairs high-mobility group box 1-mediated cytokine expression and MAPK activation in THP-1 cells); Homo sapiens [Bhakat 2009]
- malfunction (the redox-deficient truncated APE1 protein lacking the first N-terminal 61 amino acid residues (APE1-N?61) cannot stimulate DNA glycosylase activities of OGG1, MBD4, and ANPG on duplex DNA substrates); Homo sapiens [Kladova 2018]
- malfunction the expression of transforming growth factor beta (TGFbeta) is significantly reduced in APE1-deficient osteosarcoma cells. Transforming growth factor beta promotes cancer metastasis through various mechanisms including immunosuppression, angiogenesis, and invasion. APE1, TGFbeta, and microvessel density (MVD) have a pairwise correlation in osteosarcoma tissue samples, whereas TGFbeta, tumor size, and MVD are inversely related to the prognosis of the cohort. High expression of APE1, TGFbeta, and microvessel density (MVD) correlate with poor prognosis of osteosarcoma patients. Apurinic/apyrimidinic endonuclease 1-siRNA-mediated downregulation in osteosarcoma cells inhibits expression of TGFbeta1. Apurinic/apyrimidinic endonuclease 1-siRNA inhibits the capability to enhance HUVEC migration and tube formation of tumor cells through the TGFbeta/Smad3 signaling pathway. Tumor angiogenesis and growth in xenografts are suppressed by APE1-siRNA; Homo sapiens [Jiang 2015]
- metabolism (a nucleophilic residue of ALKBH1 reacts with the electrophilic C3' of the alpha,beta-unsaturated aldehyde of the 5'-product. The addition of a competing nucleophile, specifically 2-mercaptoethanol, reduces the extent of adduct formation); Homo sapiens [Mueller 2017]
- metabolism (mechanisms of AP site cleavage by enzymes from the base excision repair system (BER), overview. Enzyme Polbeta in combination with APE1 is able to perform synthesis with strand displacement and simultaneously correction of Polbeta errors with catalysis by 3'-5'-exonuclease activity of the APE1. A Schiff base is formed as an intermediate in the reactions catalyzed by AP lyases and 5'-dRP lyases. One of the repair proteins interacting with the AP sites via formation of a Schiff base is poly(ADP-ribose)polymerase 1 (PARP1). PARP1 is known as a sensor of single-stranded breaks and as a protein regulator of BER. If exogenous APE1 is added prior to irradiation, the efficiency of the PARP1 and FEN1 labeling decreases (but not of the Polbeta), these proteins compete for binding to this DNA substrate. Interaction between various enzymes and proteins participating in BER, overview); Homo sapiens [Dyrkheeva 2016]
- physiological function (AP endonuclease 1 (APE1) is a multifunctional protein abundant in human cells that is essential in maintaining multiple cellular functions. AP endonuclease 1 (APE1) takes part in the base excision repair (BER). It prevents trinucleotide repeat (TNR) expansions via its 3'-5'-exonuclease activity and stimulatory effect on DNA ligation during BER in a hairpin loop. Coordinating with flap endonuclease 1, the APE1 3'-5'-exonuclease activity cleaves the annealed upstream 3'-flap of a double-flap intermediate resulting from 5'-incision of an abasic site in the hairpin loop. Furthermore, APE1 stimulates DNA ligase I to resolve a long double-flap intermediate, thereby promoting hairpin removal and preventing TNR expansions); Homo sapiens [Beaver 2015]
- physiological function (AP endonuclease and proliferating cell nuclear antigen form a functional complex to generate a gap of several nucleotides for efficient DNA repair synthesis); Pyrococcus furiosus [Kiyonari 2009]
- physiological function (AP endonuclease pE296R is essential for virus growth in swine macrophages. DNA repair functions of pE296R are AP endonucleolytic, 3'-5' exonuclease, 3-diesterase and nucleotide incision repair activities); African swine fever virus [Redrejo-Rodriguez 2009]
- physiological function (APE1 functions as a critical rate-limiting enzyme in DNA base excision repair and accounts for nearly all of the AP site incision activities in cell extracts, APE1 also exerts unique redox activity to regulate the DNA-binding affinity of certain transcriptional factors by controlling the redox status of their DNA-binding domain); Homo sapiens [Li 2010]
- physiological function (APE1 has a central role in the coordination of base excision repair); Homo sapiens [Harris 2009]
- physiological function (APE1 is a dual regulator of inflammatory signaling to high-mobility group box 1 by human monocytes/macrophages. Forced cytoplasmic overexpression of APE1 profoundly attenuates the upregulation of high-mobility group box 1-mediated reactive oxygen species generation, cytokine secretion, and cyclooxygenase-2 expression by primary monocytes and macrophage-like THP-1 cell lines, the extracellular release of high-mobility group box 1 by activated macrophages is inhibited by APE1 transfection); Homo sapiens [Bhakat 2009]
- physiological function (APE1 is a key multifunctional protein involved in DNA base excision repair); Homo sapiens [Al-Attar 2010]
- physiological function (APE1 is a key upstream regulator in TLR2-dependent keratinocyte inflammatory responses); Homo sapiens [Lee 2009]
- physiological function (APE1 is a multifunctional enzyme that plays a central role in base excision repair of DNA and is also involved in the alternative nucleotide incision repair pathway); Homo sapiens [Timofeyeva 2009]
- physiological function (APE1 is one of the key enzymes taking part in the repair of damage to DNA. The primary role of APE1 is the initiation of the repair of AP-sites by catalyzing the hydrolytic incision of the phosphodiester bond immediately 5' to the damage. In addition to the AP-endonuclease activity, APE1 possesses 3'-5'-exonuclease activity, which presumably is responsible for cleaning up nonconventional 3'-ends that were generated as a result of DNA damage or as transition intermediates in DNA repair pathways); Homo sapiens [Kuznetsova 2018a]
- physiological function (APE1 is required for pituitary adenylate cyclase-activating polypeptide-induced neuroprotection against global cerebral ischemia); Rattus norvegicus [Stetler 2010]
- physiological function (APE1 is the major nuclease for excising abasic sites and particular 3'-obstructive termini from DNA, and is an integral participant in the base excision repair pathway); Homo sapiens [Simeonov 2009]
- physiological function (APE1 is unable to cleave apurinic/apyrimidinic (AP) sites in spite of formation of the Schiff-base-dependent intermediate, which is prerequisite for the beta-elimination mechanism. Clustered AP sites are more cytotoxic than isolated AP lesions because double strand breaks (DSB) can be formed during repair of closely positioned bistranded AP sites. Formation of DSB due to simultaneous cleavage of bistranded AP sites may be regulated by proteins specifically interacting with this complex lesion); Homo sapiens [Ilina 2018]
- physiological function (APE1 regulates c-myc mRNA level possibly via its endoribonuclease activity); Homo sapiens, Rattus norvegicus [Barnes 2009]
- physiological function (APE1 stimulates the multiple-turnover excision of hypoxanthine by alkyladenine DNA glycosylase but has no effect on single-turnover excision); Homo sapiens [Baldwin 2009]
- physiological function (Ape1/Ref-1 enhances the interaction of estrogen receptor alpha with estrogen-response elements in DNA, Ape1/Ref-1 alters expression of the endogenous, estrogen-responsive progesterone receptor and pS2 genes in MCF-7 cells and associates with estrogen-response elements-containing regions of these genes in native chromatin); Homo sapiens [Curtis 2009]
- physiological function (Apurinic/apyrimidinic (AP) sites, the most frequently formed DNA lesions in the genome, inhibit transcription and block replication. The primary enzyme that repairs AP sites in mammalian cells is the AP endonuclease (APE1), which functions through the base excision repair (BER) pathway. Human DNA repair enzyme APE1 is a ubiquitous and multifunctional protein. It plays a central role in the repair of spontaneously generated AP sites and oxidative and alkylated DNA damage in the genome via the BER pathwayMammalian cells, unlike Saccharomyces cerevisiae or Escherichia coli cells, require acetylation of APE1 for the efficient repair of AP sites and base damage in the genome. APE1 acetylation is an integral part of the BER pathway for maintaining genomic integrity. Apart from its DNA repair function, APE1 functions as a redox activator of many transcription factors, as well as a direct transcriptional coregulator of many genes. APE1 is essential for embryonic development and for cell viability and/or proliferation in cultures. Human APE1 is unique in that it has an N-terminal disordered 42 amino acids and has both DNA repair and transcriptional regulatory activities. AcAPE1 is exclusively associated with chromatin throughout the cell cycle. Acetylation of APE1 enhances its AP catalytic efficiency, and APE1 acetylation enhances its interaction with downstream BER proteins and stability on chromatin. APE1 acetylation plays a role in cell survival and/or proliferation in response to genotoxic stress); Homo sapiens [Roychoudhury 2017]
- physiological function (Endonuclease III (Endo III) is a bifunctional DNA glycosylase possessing N-glycosylase and AP lyase activities. Endonuclease III is responsible for base excision repair of oxidized or reduced pyrimidine bases); Escherichia coli [Kuznetsov 2015]
- physiological function (Mycobacterium tuberculosis AP-endonuclease/3'-5' exodeoxyribonuclease (MtbXthA) is an important player in DNA base excision repair. The enzyme has robust apurinic/apyrimidinic (AP) endonuclease activity, 3'-5' exonuclease, phosphatase, and phosphodiesterase activities. The enzyme functions as AP-endonuclease at high ionic environments, while the 3'-5' exonuclease activity is predominant at low ionic environments); Mycobacterium tuberculosis [Khanam 2015]
- physiological function (apurinic/apyrimidinic (AP) endonucleases play critical roles in the repair of abasic sites and strand breaks in DNA. Helicobacter pylori contains one single AP endonuclease. The DNA substrate specificity of Helicobacter pylori AP endonuclease HpXth counteracts the genotoxic effects of DNA damage generated by endogenous and host-imposed factors. The presence of Helicobacter pylori Xth protein in AP endonuclease-deficient Escherichia coli xth nfo strain significantly reduces the sensitivity to an alkylating agent and H2O2); Helicobacter pylori [Turgimbayeva 2018]
- physiological function (apurinic/apyrimidinic endonuclease 1 (Ape1) is an important enzyme in the base excision repair mechanism, responsible for the backbone cleavage of abasic DNA through a phosphate hydrolysis reaction); Homo sapiens [Batebi 2018]
- physiological function (apurinic/apyrimidinic endonuclease Apn1 of Saccharomyces cerevisiae is known as a key player of the base excision DNA repair (BER) pathway in yeast. BER is initiated by DNA glycosylases, whereas Apn1 can start DNA repair individually in the nucleotide incision repair (NIR) pathway. More delicate regulation of Apn1's NIR activity is necessary due to the more complicated kinetic mechanism, as compared to BER); Saccharomyces cerevisiae [Dyakonova 2018]
- physiological function (apurinic/apyrimidinic sites (AP sites) are among the most abundant DNA damages. They can emerge because of spontaneous hydrolysis of the N-glycoside bond and during removal of the damaged DNA bases by DNA glycosylases. In mammalian cells up to 10000 AP sites emerge daily primarily due to apurinization of DNA. The number of such damages increases dramatically during intensive oxidative stress, X-ray and UV irradiation, and other actions. The deoxyribose residues in the AP sites exist in different forms that are in equilibrium. The acyclic aldehyde form of an AP site can form a Schiff base with amino groups in proteins, most often with the epsilon-NH2 group of lysine residues. AP endonucleases are the most important enzymes involved in the DNA repair that initiates the repair of AP sites. APE1 exhibits 3'-phosphodiesterase, 3'-5'-exonuclease, and 3'-phosphatase activities. Role of APE1 in the DNA repair process and in other metabolic processes, overview. APE1 stimulates the activity of the mouse adeninex02DNA glycosylase (Myh) and enhances affinity of this enzyme to adenine/8-oxoguanine pairs in comparison with adenine/guanine pairs); Mus musculus [Dyrkheeva 2016]
- physiological function (apurinic/apyrimidinic sites (AP sites) are among the most abundant DNA damages. They can emerge because of spontaneous hydrolysis of the N-glycoside bond and during removal of the damaged DNA bases by DNA glycosylases. In mammalian cells up to 10000 AP sites emerge daily primarily due to apurinization of DNA. The number of such damages increases dramatically during intensive oxidative stress, X-ray and UV irradiation, and other actions. The deoxyribose residues in the AP sites exist in different forms that are in equilibrium. The acyclic aldehyde form of an AP site can form a Schiff base with amino groups in proteins, most often with the epsilon-NH2 group of lysine residues. AP endonucleases are the most important enzymes involved in the DNA repair that initiates the repair of AP sites. Human apurinic/apyrimidinic endonuclease 1 (APE1) is one of the key participants in the DNA base excision repair system. The major contribution to AP site cleavage in mammalian cells is provided by APE1 (over 95% of damages). APE1 hydrolyzes DNA adjacent to the 5'-end of an AP site to produce a nick with a 3'-hydroxyl group and a 5'-deoxyribose phosphate moiety. APE1 exhibits 3'-phosphodiesterase, 3'-5'-exonuclease, and 3'-phosphatase activities. APE1 is also identified as a redox factor (Ref-1). Role of APE1 in the DNA repair process and in other metabolic processes, overview. The APE1 protein is required for viability of human cell culture. APE1 is required not only for hydrolysis of AP sites generated by monofunctional DNA glycosylases, but also for processing of the products of bifunctional DNA glycosylases catalyzing beta-elimination. The enzyme is obviously involved in the cell response system to the action of some genotoxic agents. Participation of APE1 in stimulation of the DNA glycosylase, lyase, polymerase, flap endonuclease, and DNA ligase activities of BER enzymes likely reflects the role of this enzyme in coordination of different stages of DNA repair to achieve its optimal efficiency); Homo sapiens [Dyrkheeva 2016]
- physiological function (both DNA repair and acetylation functions of APE-1 modulate programmed cell death, the DNA repair activity of APE-1 inhibits the mitochondrial pathway, whereas the acetylation function inhibits the extrinsic pathway during Helicobacter pylori infection); Homo sapiens [Chattopadhyay 2010]
- physiological function (human apurinic/apyrimidinic endonuclease 1/redox effector factor 1 (APE1/Ref-1) is a multifunctional protein which is essential in the base excision repair (BER) pathway of DNA lesions caused by oxidation and alkylation. This protein hydrolyzes DNA adjacent to the 5'-end of an apurinic/apyrimidinic (AP) site to produce a nick with a 3'-hydroxyl group and a 5'-deoxyribose phosphate moiety or activates the DNA binding activity of certain transcription factors through its redox function. Role for APE1/Ref-1 in the pathogenesis of cancer and in resistance to DNA-interactive drugs. APE1/Ref-1 plays a vital role in mammalian cells with implication in human pathologies. DNA damage and chronic oxidative stress are involved in various neurodegenerative disorders, including Alzheimer's, Parkinson's, Huntington's diseases, and amyotrophic lateral sclerosis. APE1/Ref-1 signaling pathway in hepatocellular carcinoma stimulates cellular proliferation, enhances anti-apoptosis, and facilitates metastasis); Homo sapiens [Laev 2017]
- physiological function (human apurinic/apyrimidinic endonuclease APE1 is one of the key enzymes of the base excision DNA repair system. The main biological function of APE1 is the hydrolysis of the phosphodiester bond on the 5'-side of an apurinic/apyrimidinic site (AP-site) to give the 5'-phosphate and 3'-hydroxyl group. The level of enzymatic activity of human AP-endonuclease APE1 has a considerable influence on the process of the removal of DNA lesions. APE1 is an extremely active enzyme which is able to process many synthetic analogues of the AP-site such as tetrahydrofuran (F-site) or alpha,omega-alkane diols); Homo sapiens [Kuznetsov 2016]
- physiological function (human enzyme APE2 performs most of the essential functional residues of the exonuclease III-like proteins. APE2 has 518 amino acids. Unlike APE1/Ref-1, APE2 shows only weak capacity to exhibit AP site repair activity. APE2 has no the N-terminal tail that is present in APE1/Ref-1 and as such does not possess redox activity); Homo sapiens [Laev 2017]
- physiological function (in addition to the apurinic/apyrimidinic DNA endonuclease activity, APE1 has 3'-5' DNA exonuclease, 3' phosphodiesterase, and RNase H activities); Rattus norvegicus [Kim 2010]
- physiological function (in addition to the apurinic/apyrimidinic DNA endonuclease activity, APE1 has 3'-5' DNA exonuclease, 3'-phosphodiesterase, and RNase H activities); Homo sapiens [Kim 2010]
- physiological function (isoform APE1-deficient cell lines derived from bloodstream stage trypanosomes, confirm that the AP endonuclease is not essential for viability in this cell type under in vitro culture conditions. An inverse correlation exists between the level of AP endonuclease in the cell and the number of endogenously generated abasic sites in its genomic DNA. Depletion of APE1 renders cells hypersensitive to AP site and strand break-inducing agents such as methotrexate and phleomycin, respectively, but not to alkylating agents. The increased susceptibility of APE1-depleted cells to nitric oxide suggests an essential role in protection against the immune defenses of the mammalian host); Trypanosoma brucei [Charret 2012]
- physiological function (isoform Ape1 is an essential factor stabilizing telomeric DNA, and its deficiency is associated with telomere dysfunction and segregation defects in immortalized cells maintaining telomeres by either the alternative lengthening of telomeres pathway or telomerase expression or in normal human fibroblasts); Homo sapiens [Madlener 2013]

References:
[Kim 2010] Kim, S.E.; Gorrell, A.; Rader, S.D.; Lee, C.H. Endoribonuclease activity of human apurinic/apyrimidinic endonuclease 1 revealed by a real-time fluorometric assay (2010), Anal. Biochem., 398, 69-75.
[Bhakat 2009] Bhakat, K.; Mantha, A.; Mitra, S. Transcriptional regulatory functions of mammalian AP-endonuclease (APE1/Ref-1), an essential multifunctional protein (2009), Antioxid. Redox Signal., 11, 621-637.
[Fortier 2009] Fortier, S.; Yang, X.; Wang, Y.; Bennett, R.A.; Strauss, P.R. Base excision repair in early zebrafish development: evidence for DNA polymerase switching and standby AP endonuclease activity (2009), Biochemistry, 48, 5396-5404.
[Baldwin 2009] Baldwin, M.R.; OBrien, P.J. Human AP endonuclease 1 stimulates multiple-turnover base excision by alkyladenine DNA glycosylase (2009), Biochemistry, 48, 6022-6033.
[Al-Attar 2010] Al-Attar, A.; Gossage, L.; Fareed, K.R.; Shehata, M.; Mohammed, M.; Zaitoun, A.M.; Soomro, I.; Lobo, D.N.; Abbotts, R.; Chan, S.; Madhusudan, S. Human apurinic/apyrimidinic endonuclease (APE1) is a prognostic factor in ovarian, gastro-oesophageal and pancreatico-biliary cancers (2010), Br. J. Cancer, 102, 704-709.
[Chattopadhyay 2010] Chattopadhyay, R.; Bhattacharyya, A.; Crowe, S.E. Dual regulation by apurinic/apyrimidinic endonuclease-1 inhibits gastric epithelial cell apoptosis during Helicobacter pylori infection (2010), Cancer Res., 70, 2799-2808.
[Harris 2009] Harris, J.L.; Jakob, B.; Taucher-Scholz, G.; Dianov, G.L.; Becherel, O.J.; Lavin, M.F. Aprataxin, poly-ADP ribose polymerase 1 (PARP-1) and apurinic endonuclease 1 (APE1) function together to protect the genome against oxidative damage (2009), Hum. Mol. Genet., 18, 4102-4117.
[Li 2010] Li, M.; Zhong, Z.; Zhu, J.; Xiang, D.; Dai, N.; Cao, X.; Qing, Y.; Yang, Z.; Xie, J.; Li, Z.; Baugh, L.; Wang, G.; Wang, D. Identification and characterization of mitochondrial targeting sequence of human apurinic/apyrimidinic endonuclease 1 (2010), J. Biol. Chem., 285, 14871-14881.
[Timofeyeva 2009] Timofeyeva, N.A.; Koval, V.V.; Knorre, D.G.; Zharkov, D.O.; Saparbaev, M.K.; Ishchenko, A.A.; Fedorova, O.S. Conformational dynamics of human AP endonuclease in base excision and nucleotide incision repair pathways (2009), J. Biomol. Struct. Dyn., 26, 637-652.
[Lee 2009] Lee, H.M.; Yuk, J.M.; Shin, D.M.; Yang, C.S.; Kim, K.K.; Choi, D.K.; Liang, Z.L.; Kim, J.M.; Jeon, B.H.; Kim, C.D.; Lee, J.H.; Jo, E.K. Apurinic/apyrimidinic endonuclease 1 is a key modulator of keratinocyte inflammatory responses (2009), J. Immunol., 183, 6839-6848.
[Curtis 2009] Curtis, C.D.; Thorngren, D.L.; Ziegler, Y.S.; Sarkeshik, A.; Yates, J.R.; Nardulli, A.M. Apurinic/apyrimidinic endonuclease 1 alters estrogen receptor activity and estrogen-responsive gene expression (2009), Mol. Endocrinol., 23, 1346-1359.
[Barnes 2009] Barnes, T.; Kim, W.C.; Mantha, A.K.; Kim, S.E.; Izumi, T.; Mitra, S.; Lee, C.H. Identification of apurinic/apyrimidinic endonuclease 1 (APE1) as the endoribonuclease that cleaves c-myc mRNA (2009), Nucleic Acids Res., 37, 3946-3958.
[Kiyonari 2009] Kiyonari, S.; Tahara, S.; Shirai, T.; Iwai, S.; Ishino, S.; Ishino, Y. Biochemical properties and base excision repair complex formation of apurinic/apyrimidinic endonuclease from Pyrococcus furiosus (2009), Nucleic Acids Res., 37, 6439-6453.
[Simeonov 2009] Simeonov, A.; Kulkarni, A.; Dorjsuren, D.; Jadhav, A.; Shen, M.; McNeill, D.R.; Austin, C.P.; Wilson, D.M. Identification and characterization of inhibitors of human apurinic/apyrimidinic endonuclease APE1 (2009), PLoS ONE, 4, e5740.
[Stetler 2010] Stetler, R.A.; Gao, Y.; Zukin, R.S.; Vosler, P.S.; Zhang, L.; Zhang, F.; Cao, G.; Bennett, M.V.; Chen, J. Apurinic/apyrimidinic endonuclease APE1 is required for PACAP-induced neuroprotection against global cerebral ischemia (2010), Proc. Natl. Acad. Sci. USA, 107, 3204-3209.
[Redrejo-Rodriguez 2009] Redrejo-Rodriguez, M.; Ishchenko, A.A.; Saparbaev, M.K.; Salas, M.L.; Salas, J. African swine fever virus AP endonuclease is a redox-sensitive enzyme that repairs alkylating and oxidative damage to DNA (2009), Virology, 390, 102-109.
[Charret 2012] Charret, K.S.; Requena, C.E.; Castillo-Acosta, V.M.; Ruiz-Perez, L.M.; Gonzalez-Pacanowska, D.; Vidal, A.E. Trypanosoma brucei AP endonuclease 1 has a major role in the repair of abasic sites and protection against DNA-damaging agents (2012), DNA Repair, 11, 53-64.
[Madlener 2013] Madlener, S.; Stroebel, T.; Vose, S.; Saydam, O.; Price, B.D.; Demple, B.; Saydam, N. Essential role for mammalian apurinic/apyrimidinic (AP) endonuclease Ape1/Ref-1 in telomere maintenance (2013), Proc. Natl. Acad. Sci. USA, 110, 17844-17849.
[Yan 2017] Yan, Z.; Yuan, Z.; Ni, J.; Gu, L.; Shen, Y. Crystal structure of the crenarchaeal ExoIII AP endonuclease SisExoIII reveals a conserved disulfide bond endowing the protein with thermostability (2017), Biochem. Biophys. Res. Commun., 490, 774-779 .
[Dyrkheeva 2016] Dyrkheeva, N.S.; Lebedeva, N.A.; Lavrik, O.I. AP endonuclease 1 as a key enzyme in repair of apurinic/apyrimidinic sites (2016), Biochemistry (Moscow), 81, 951-967 .
[Dyakonova 2015] Dyakonova, E.S.; Koval, V.V.; Lomzov, A.A.; Ishchenko, A.A.; Fedorova, O.S. The role of His-83 of yeast apurinic/apyrimidinic endonuclease Apn1 in catalytic incision of abasic sites in DNA (2015), Biochim. Biophys. Acta, 1850, 1297-1309 .
[Ilina 2018] Ilina, E.S.; Khodyreva, S.N.; Lavrik, O.I. Unusual interaction of human apurinic/apyrimidinic endonuclease 1 (APE1) with abasic sites via the Schiff-base-dependent mechanism (2018), Biochimie, 150, 88-99 .
[Dyakonova 2018] Dyakonova, E.S.; Koval, V.V.; Lomzov, A.A.; Ishchenko, A.A.; Fedorova, O.S. Apurinic/apyrimidinic endonuclease Apn1 from Saccharomyces cerevisiae is recruited to the nucleotide incision repair pathway Kinetic and structural features (2018), Biochimie, 152, 53-62 .
[Laev 2017] Laev, S.S.; Salakhutdinov, N.F.; Lavrik, O.I. Inhibitors of nuclease and redox activity of apurinic/apyrimidinic endonuclease 1/redox effector factor 1 (APE1/Ref-1) (2017), Bioorg. Med. Chem., 25, 2531-2544 .
[Jiang 2015] Jiang, X.; Shan, J.; Dai, N.; Zhong, Z.; Qing, Y.; Yang, Y.; Zhang, S.; Li, C.; Sui, J.; Ren, T.; Li, M.; Wang, D. Apurinic/apyrimidinic endonuclease 1 regulates angiogenesis in a transforming growth factor beta-dependent manner in human osteosarcoma (2015), Cancer Sci., 106, 1394-1401 .
[Kladova 2018] Kladova, O.A.; Bazlekowa-Karaban, M.; Baconnais, S.; Pietrement, O.; Ishchenko, A.A.; Matkarimov, B.T.; Iakovlev, D.A.; Vasenko, A.; Fedorova, O.S.; Le Cam, E.; Tudek, B.; Kuznetsov, N.A.; Saparbaev, M. The role of the N-terminal domain of human apurinic/apyrimidinic endonuclease 1, APE1, in DNA glycosylase stimulation (2018), DNA Repair, 64, 10-25 .
[Kuznetsov 2015] Kuznetsov, N.A.; Kladova, O.A.; Kuznetsova, A.A.; Ishchenko, A.A.; Saparbaev, M.K.; Zharkov, D.O.; Fedorova, O.S. Conformational dynamics of DNA repair by Escherichia coli endonuclease III (2015), J. Biol. Chem., 290, 14338-14349 .
[Miroshnikova 2016] Miroshnikova, A.D.; Kuznetsova, A.A.; Vorobjev, Y.N.; Kuznetsov, N.A.; Fedorova, O.S. Effects of mono- and divalent metal ions on DNA binding and catalysis of human apurinic/apyrimidinic endonuclease 1 (2016), Mol. Biosyst., 12, 1527-1539 .
[Kuznetsov 2016] Kuznetsov, N.A.; Kupryushkin, M.S.; Abramova, T.V.; Kuznetsova, A.A.; Miroshnikova, A.D.; Stetsenko, D.A.; Pyshnyi, D.V.; Fedorova, O.S. New oligonucleotide derivatives as unreactive substrate analogues and potential inhibitors of human apurinic/apyrimidinic endonuclease APE1 (2016), Mol. Biosyst., 12, 67-75 .
[Roychoudhury 2017] Roychoudhury, S.; Nath, S.; Song, H.; Hegde, M.L.; Bellot, L.J.; Mantha, A.K.; Sengupta, S.; Ray, S.; Natarajan, A.; Bhakat, K.K. Human apurinic/apyrimidinic endonuclease (APE1) is acetylated at DNA damage sites in chromatin, and acetylation modulates its DNA repair activity (2017), Mol. Cell. Biol., 37, e00401-16 .
[Kuznetsova 2018a] Kuznetsova, A.A.; Fedorova, O.S.; Kuznetsov, N.A. Kinetic features of 30-50 exonuclease activity of human AP-endonuclease APE1 (2018), Molecules, 23, E2101 .
[Beaver 2015] Beaver, J.M.; Lai, Y.; Xu, M.; Casin, A.H.; Laverde, E.E.; Liu, Y. AP endonuclease 1 prevents trinucleotide repeat expansion via a novel mechanism during base excision repair (2015), Nucleic Acids Res., 43, 5948-5960 .
[Kuznetsova 2018b] Kuznetsova, A.A.; Matveeva, A.G.; Milov, A.D.; Vorobjev, Y.N.; Dzuba, S.A.; Fedorova, O.S.; Kuznetsov, N.A. Substrate specificity of human apurinic/apyrimidinic endonuclease APE1 in the nucleotide incision repair pathway (2018), Nucleic Acids Res., 46, 11454-11465 .
[Turgimbayeva 2018] Turgimbayeva, A.; Abeldenov, S.; Zharkov, D.O.; Ishchenko, A.A.; Ramankulov, Y.; Saparbaev, M.; Khassenov, B. Characterization of biochemical properties of an apurinic/apyrimidinic endonuclease from Helicobacter pylori (2018), PLoS ONE, 13, e0202232 .
[Batebi 2018] Batebi, H.; Dragelj, J.; Imhof, P. Role of AP-endonuclease (Ape1) active site residues in stabilization of the reactant enzyme-DNA complex (2018), Proteins, 86, 439-453 .
[Khanam 2015] Khanam, T.; Shukla, A.; Rai, N.; Ramachandran, R. Critical determinants for substrate recognition and catalysis in the M. tuberculosis class II AP-endonuclease/3'-5' exonuclease III (2015), Biochim. Biophys. Acta, 1854, 505-516 .
[Mueller 2017] Mueller, T.A.; Tobar, M.A.; Perian, M.N.; Hausinger, R.P. Biochemical characterization of AP lyase and m(6)A demethylase activities of human AlkB homologue 1 (ALKBH1) (2017), Biochemistry, 56, 1899-1910 .